E3 ubiquitin ligase: Klhl17 (kelch-like family member 17)
Species: Rattus norvegicus
Database: UbiBrowser, known E3 ligase substrates
Description: E3 family: BTB_3

Substrates (1):
- Grik2 (glutamate ionotropic receptor kainate type subunit 2): PMID 22199232
